SLC38A5 (Homo sapiens): relations recorded in Comparative Toxicogenomics Database
Pathway Commons computed the links between genes from records about chemicals. Many just mean that two genes share a chemical or a treatment in the cited papers.

SLC38A5 has its expression controlled by INS [PMID 28628672]; NOG [PMID 27188386]; TGFB1 [PMID 30165855].
SLC38A5 has its state changed by CXCL8 [PMID 25435355, 28238931]; HSPA1A [PMID 25435355, 31730894].
SLC38A5 is affected by 17beta-estradiol [PMID 30165855]; 3-isobutyl-1-methyl-7H-xanthine [PMID 28628672]; 4,4'-sulfonyldiphenol [PMID 28628672]; acrolein [PMID 32699268]; aflatoxin B1 [PMID 30157460]; all-trans-retinoic acid [PMID 33167477]; alpha-pinene [PMID 32699268]; arsenite(3-) [PMID 23974009]; benzo[a]pyrene [PMID 25435355, 27901495]; bisphenol A [PMID 25181051, 28628672, 30816183, 31715268, 32145629, 32156529 and 1 more]; cisplatin [PMID 30871063]; dexamethasone [PMID 25047013, 28628672]; dorsomorphin [PMID 27188386]; entinostat [PMID 26272509, 27188386]; ethyl methanesulfonate [PMID 23649840]; formaldehyde [PMID 23649840]; indometacin [PMID 28628672]; methyl methanesulfonate [PMID 23649840]; nickel sulfate [PMID 22714537]; ozone [PMID 32699268]; paracetamol [PMID 22230336]; quercetin [PMID 21632981]; sodium arsenite [PMID 22714537]; tris(2-butoxyethyl) phosphate [PMID 29024780]; volatile organic compound [PMID 32699268].
SLC38A5 is affected by zidovudine [PMID 24292225].